Caption: Biosynthetic route of jasmonates in infested Arabidopsis thaliana leaves. FA Fatty Acid; 16:0 = hexadecanoic acid; 16:3 = 7Z, 10Z,13Z-hexadecatrienoic acid; 18:0 = octadecanoic acid; 18:2 = 9Z,12Z-octadecadienoic acid (linoleic acid); 18:3 = 9Z,12Z,15Z-octadecatrienoic acid (linolenic acid); dn-OPDA dinor-oxo-phytodienoic acid; OPDA oxo-phytodienoic acid; JA jasmonic acid; GLVs green leaf volatiles. The HPL pathway also utilizes 9− and 13− hydroxides from hexadecanoic, linoleic and linolenic acid. Mutations affecting the biosynthesis are indicated in italics
Paper: Multidisciplinary Approach to Unravelling the Relative Contribution of Different Oxylipins in Indirect Defense of Arabidopsis thaliana. Tjeerd A. L. Snoeren, et al. J Chem Ecol. 2009 Sep;35(9):1021-1031. PMC2759439, F1
Pathway figure: Biosynthetic route of jasmonates in infested Arabidopsis thaliana leaves
